ACVRL1
Organism: Homo sapiens
Protein name: Activin receptor type-1-like

Ligands in cell-cell communication lists:
1. TGFB1 (Transforming growth factor beta-1 proprotein): listed by Baccin 2019 (via LIANA), CellTalkDB, Cellinker (via LIANA), ConnectomeDB2025, EMBRACE (via LIANA), HPMR (via LIANA), LIANA consensus, LRdb, NicheNet v1, NicheNet v2, OmniPath ligrecextra, Qiao 2014, Ramilowski 2015, Raredon 2019, connectomeDB2020, iTALK; secreted ligand; inferred from the human pair; literature supported; growth factor; TGFB; PMID 10716993, 10187774, 18333754
2. TGFB3 (Transforming growth factor beta-3 proprotein): listed by Baccin 2019 (via LIANA), CellTalkDB, Cellinker (via LIANA), ConnectomeDB2025, EMBRACE (via LIANA), LIANA consensus, LRdb, NicheNet v1, NicheNet v2, OmniPath ligrecextra, Qiao 2014, Ramilowski 2015, Raredon 2019, connectomeDB2020, iTALK; secreted ligand; literature supported; growth factor; TGFB; PMID 11850637, 10187774
3. BMP10 (Bone morphogenetic protein 10): listed by Baccin 2019 (via LIANA), CellTalkDB, ConnectomeDB2025, EMBRACE (via LIANA), Guide to Pharmacology (via LIANA), LRdb, NicheNet v1, NicheNet v2, OmniPath ligrecextra, Ramilowski 2015, connectomeDB2020, iTALK; secreted ligand; literature supported; stimulation; PMID 17068149, 22718755, 32238803, 35504921
4. GDF2 (Growth/differentiation factor 2): listed by Baccin 2019 (via LIANA), CellTalkDB, ConnectomeDB2025, Guide to Pharmacology (via LIANA), LRdb, NicheNet v1, NicheNet v2, OmniPath ligrecextra, Ramilowski 2015, connectomeDB2020, iTALK; secreted ligand; literature supported; stimulation; PMID 17068149, 15851468, 17311849, 19956691, 22718755, 23029472, 32238803, 25237187
5. BMP6 (Bone morphogenetic protein 6): listed by ConnectomeDB2025, Guide to Pharmacology (via LIANA), OmniPath ligrecextra; inferred from the human pair; stimulation; PMID 10504300
6. BMP2 (Bone morphogenetic protein 2): listed by Guide to Pharmacology (via LIANA), OmniPath ligrecextra; stimulation
7. BMP4 (Bone morphogenetic protein 4): listed by Guide to Pharmacology (via LIANA), OmniPath ligrecextra; stimulation
8. BMP5 (Bone morphogenetic protein 5): listed by Guide to Pharmacology (via LIANA), OmniPath ligrecextra; stimulation
9. BMP7 (Bone morphogenetic protein 7): listed by Guide to Pharmacology (via LIANA), OmniPath ligrecextra; stimulation
10. BMP8A (Bone morphogenetic protein 8A): listed by Guide to Pharmacology (via LIANA), OmniPath ligrecextra; stimulation
11. BMP8B (Bone morphogenetic protein 8B): listed by Guide to Pharmacology (via LIANA), OmniPath ligrecextra; stimulation
12. Adenosine triphosphate: listed by MetaLinksDB; metabolite binding; score 800
13. CDH5 (Cadherin-5): listed by NicheNet v1; predicted
14. ENG (Endoglin): listed by NicheNet v2
15. GDF9 (Growth/differentiation factor 9): listed by ConnectomeDB2025; PMID 14684852
16. INHBA (Inhibin beta A chain): listed by NicheNet v1; predicted
17. Sodium: listed by MetaLinksDB; metabolite binding; score 800